enviPath rule cyclic Ketone > cyclic Ester: [#6:4]@-!:[#6;!$(C1(=O)C=CC(=O)C=C1)!$(C(=O)CC=O):1](@-!:[#6:2])=[O:5]>>[#6:2]@-[#8]@-[#6:1](@-[#6:4])=[O:5]

[#6:4]@-!:[#6;!$(C1(=O)C=CC(=O)C=C1)!$(C(=O)CC=O):1](@-!:[#6:2])=[O:5]
[$([H]C1(O)CC2(C)C(=O)CC1C2(C)C),$(O=C1c2ccccc2-c2ccccc12),$([#6]@-O@-C(@-[#6])=O),$(C=C1[#6]=,:[#6]=,:[#6]C1=O)]
[#6:2]@-[#8]@-[#6:1](@-[#6:4])=[O:5]